Pathway figure: Research summary of this study
Paper: How impaired efficacy happened between Gancao and Yuanhua: Compounds, targets and pathways. Jin-gao Yu, et al. Sci Rep. 2017;7:3828. PMC5476574, F1
Candidate Homo sapiens genes, from OCR of the figure and alias matching: AQP2, MAPK3, PRDX6, MAPK1

Caption: Research summary of this study. Our work began with evaluation of diuretic activity of Yuanhua (with or without combination of Gancao), and found that Gancao impaired the diuretic efficacy of Yuanhua. After studying some key factors in urine formation process, renal AQP 2 was proved the key target in Yuanhua’s diuretic activity and Gancao’s counteraction effect. Further, in renal collecting duct cells we found Yuanhuacine and Genkwanin dose-dependently decreased AQP 2 expression; oppositely, Glycyrrhetinic acid increased AQP 2 expression. The activity of these compounds were also verified in-vivo. Network pharmacology study revealed that these compounds could bind to MEK1 or FGFR1 protein and lead to regulations of ERK-MAPK pathway, which was verified by western blotting. At last, we conclude that the interaction in diuretic efficacy between Yuanhua and Gancao are due to differentially regulated renal AQP 2, which was mediated by ERK-MAPK signaling pathway.
